One subsystem of OptFlux repository model iLC915, a genome-scale metabolic model of Komagataella phaffii GS115: 28 reactions and 4 genes.

reaction | equation | compartment | EC | gene rule | PMID
(S)-Malate peroxisomal transport | 2-Oxoglutarate_C5H6O5 [cytoplasm] + (S)-Malate_C4H6O5 [peroxisome] ⇌ 2-Oxoglutarate_C5H6O5 [peroxisome] + (S)-Malate_C4H6O5 [cytoplasm] | several | - | - | -
Peroxisomal adenine nucleotide transporter | ADP_C10H15N5O10P2 [peroxisome] + H+_H [peroxisome] + ATP_C10H16N5O13P3 [cytoplasm] ⇌ ADP_C10H15N5O10P2 [cytoplasm] + ATP_C10H16N5O13P3 [peroxisome] + H+_H [cytoplasm] | several | - | PAS_chr4_0347 or PAS_chr4_0122 | -
Peroxisomal adenine nucleotide transporter | H+_H [peroxisome] + AMP_C10H14N5O7P [peroxisome] + ATP_C10H16N5O13P3 [cytoplasm] ⇌ ATP_C10H16N5O13P3 [peroxisome] + AMP_C10H14N5O7P [cytoplasm] + H+_H [cytoplasm] | several | - | PAS_chr4_0347 or PAS_chr4_0122 | -
peroxisomal transport of (9Z,12Z,15Z)-Octadecatrienoyl-CoA | (9Z,12Z,15Z)-Octadecatrienoyl-CoA_C39H64N7O17P3S [cytoplasm] + ATP_C10H16N5O13P3 [cytoplasm] → ADP_C10H15N5O10P2 [cytoplasm] + Orthophosphate_H3PO4 [cytoplasm] + (9Z,12Z,15Z)-Octadecatrienoyl-CoA_C39H64N7O17P3S [peroxisome] | several | - | PAS_chr3_0822 or PAS_chr2-2_0272 | -
Formaldehyde peroxisomal transport | Formaldehyde_CH2O [peroxisome] → Formaldehyde_CH2O [cytoplasm] | several | - | - | -
peroxisomal transport of tetracosanoyl-CoA | Tetracosanoyl-CoA_C45H82N7O17P3S [cytoplasm] + ATP_C10H16N5O13P3 [cytoplasm] → ADP_C10H15N5O10P2 [cytoplasm] + Orthophosphate_H3PO4 [cytoplasm] + Tetracosanoyl-CoA_C45H82N7O17P3S [peroxisome] | several | - | PAS_chr3_0822 or PAS_chr2-2_0272 | -
peroxisomal transport of tatradecanoyl-CoA | Hexacosanoyl-CoA [cytoplasm] + ATP_C10H16N5O13P3 [cytoplasm] → ADP_C10H15N5O10P2 [cytoplasm] + Orthophosphate_H3PO4 [cytoplasm] + Hexacosanoyl-CoA [peroxisome] | several | - | PAS_chr3_0822 or PAS_chr2-2_0272 | -
peroxisomal transport of (9Z)-Octadecenoyl-CoA | (9Z)-Octadecenoyl-CoA_C39H68N7O17P3S [cytoplasm] + ATP_C10H16N5O13P3 [cytoplasm] → ADP_C10H15N5O10P2 [cytoplasm] + Orthophosphate_H3PO4 [cytoplasm] + (9Z)-Octadecenoyl-CoA_C39H68N7O17P3S [peroxisome] | several | - | PAS_chr3_0822 or PAS_chr2-2_0272 | -
peroxisomal transport of (9Z,12Z)-Octadecadienoyl-CoA | (9Z,12Z)-Octadecadienoyl-CoA_C39H66N7O17P3S [cytoplasm] + ATP_C10H16N5O13P3 [cytoplasm] → ADP_C10H15N5O10P2 [cytoplasm] + Orthophosphate_H3PO4 [cytoplasm] + (9Z,12Z)-Octadecadienoyl-CoA_C39H66N7O17P3S [peroxisome] | several | - | PAS_chr3_0822 or PAS_chr2-2_0272 | -
Peroxisomal transport of D-Alanine | L-Alanine_C3H7NO2 [extracellular] ⇌ L-Alanine_C3H7NO3 [peroxisome] | several | - | - | -
peroxisomal transport of dodecanoyl-CoA | Dodecanoyl-CoA_C33H58N7O17P3S [cytoplasm] + ATP_C10H16N5O13P3 [cytoplasm] → ADP_C10H15N5O10P2 [cytoplasm] + Dodecanoyl-CoA_C33H58N7O17P3S [peroxisome] + Orthophosphate_H3PO4 [cytoplasm] | several | - | PAS_chr3_0822 or PAS_chr2-2_0272 | -
peroxisomal transport of eicosanoyl-CoA | Eicosanoyl-CoA_C41H74N7O17P3S [cytoplasm] + ATP_C10H16N5O13P3 [cytoplasm] → ADP_C10H15N5O10P2 [cytoplasm] + Orthophosphate_H3PO4 [cytoplasm] + Eicosanoyl-CoA_C41H74N7O17P3S [peroxisome] | several | - | PAS_chr3_0822 or PAS_chr2-2_0272 | -
peroxisomal transport of docosanoyl-CoA | Docosanoyl-CoA_C43H78N7O17P3S [cytoplasm] + ATP_C10H16N5O13P3 [cytoplasm] → ADP_C10H15N5O10P2 [cytoplasm] + Orthophosphate_H3PO4 [cytoplasm] + Docosanoyl-CoA_C43H78N7O17P3S [peroxisome] | several | - | PAS_chr3_0822 or PAS_chr2-2_0272 | -
acetylcarnitine/carnitine mitochondrial shuttle | Carnitine_C7H16NO3 [cytoplasm] + O-Octanoylcarnitine [peroxisome] ⇌ Carnitine_C7H16NO3 [peroxisome] + O-Octanoylcarnitine [cytoplasm] | several | - | - | -
acetylcarnitine/carnitine mitochondrial shuttle | Carnitine_C7H16NO3 [cytoplasm] + O-Acetylcarnitine_C9H18NO4 [peroxisome] ⇌ O-Acetylcarnitine_C9H18NO4 [cytoplasm] + Carnitine_C7H16NO3 [peroxisome] | several | - | - | -
Glycerone peroxisomal transport | Glycerone_C3H6O3 [peroxisome] ⇌ Glycerone_C3H6O3 [cytoplasm] | several | - | - | -
D-Xylulose 5-phosphate peroxisomal transport | D-Xylulose 5-phosphate_C5H11O8P [cytoplasm] ⇌ D-Xylulose 5-phosphate_C5H11O8P [peroxisome] | several | - | - | -
Crotonoyl-CoA peroxisomal transport | Crotonoyl-CoA_C25H40N7O17P3S [peroxisome] ⇌ Crotonoyl-CoA_C25H40N7O17P3S [cytoplasm] | several | - | - | -
D-Glyceraldehyde 3-phosphate peroxisomal transport | D-Glyceraldehyde 3-phosphate_C3H7O6P [peroxisome] ⇌ D-Glyceraldehyde 3-phosphate_C3H7O6P [cytoplasm] | several | - | - | -
Oxygen peroxisomal transport | Oxygen_O2 [cytoplasm] ⇌ Oxygen_O2 [peroxisome] | several | - | - | -
Succinate peroxisomal transport | Succinate_C4H6O4 [peroxisome] ⇌ Succinate_C4H6O4 [cytoplasm] | several | - | - | -
L-Aspartate peroxisomal transport | L-Glutamate_C5H9NO4 [peroxisome] + L-Aspartate_C4H7NO4 [cytoplasm] ⇌ L-Aspartate_C4H7NO4 [peroxisome] + L-Glutamate_C5H9NO4 [cytoplasm] | several | - | - | -
Methanol peroxisomal transport | Methanol_CH4O [cytoplasm] → Methanol_CH4O [peroxisome] | several | - | - | -
peroxisomal transport of tatradecanoyl-CoA | Tetradecanoyl-CoA_C35H62N7O17P3S [cytoplasm] + ATP_C10H16N5O13P3 [cytoplasm] → ADP_C10H15N5O10P2 [cytoplasm] + Orthophosphate_H3PO4 [cytoplasm] + Tetradecanoyl-CoA_C35H62N7O17P3S [peroxisome] | several | - | PAS_chr3_0822 or PAS_chr2-2_0272 | -
peroxisomal transport of octadecanoyl-CoA | Stearoyl-CoA_C39H70N7O17P3S [cytoplasm] + ATP_C10H16N5O13P3 [cytoplasm] → ADP_C10H15N5O10P2 [cytoplasm] + Stearoyl-CoA_C39H70N7O17P3S [peroxisome] + Orthophosphate_H3PO4 [peroxisome] | several | - | PAS_chr3_0822 or PAS_chr2-2_0272 | -
peroxisomal transport of palmitoyl-CoA | Palmitoyl-CoA_C37H66N7O17P3S [cytoplasm] + ATP_C10H16N5O13P3 [cytoplasm] → ADP_C10H15N5O10P2 [cytoplasm] + Orthophosphate_H3PO4 [cytoplasm] + Palmitoyl-CoA_C37H66N7O17P3S [peroxisome] | several | - | PAS_chr3_0822 or PAS_chr2-2_0272 | -
Diphosphate peroxisomal transport | Diphosphate_P2H4O7 [peroxisome] ⇌ Diphosphate_P2H4O7 [cytoplasm] | several | - | - | -
CoA peroxisomal transport | CoA_C21H36N7O16P3S [cytoplasm] ⇌ CoA_C21H36N7O16P3S [peroxisome] | several | - | - | -

Subsystem: Peroxisomal transport